enviPath rule 2,4,6-Trihydroxy-1,3,5-triazine > Biuret: O=c1[n;D2:1][c:3](=[O:8])[n;D2:4][c:5](=[O:9])[n;D2:2]1>>[#7:2]-[#6:5](=[O:9])-[#7:4]-[#6:3](-[#7:1])=[O:8]

O=c1[n;D2:1][c:3](=[O:8])[n;D2:4][c:5](=[O:9])[n;D2:2]1
[#7:2]-[#6:5](=[O:9])-[#7:4]-[#6:3](-[#7:1])=[O:8]